ModelSEED biochemistry: EC 2.7.7 (part 3 of 3)

295 reactions.

2 GTP + H+ <=> PPi + GppppG
  GTP:GTP guanylyltransferase, rxn33152; EC 2.7.7.45; KEGG R00012; MetaCyc 2.7.7.45-RXN; Rhea 18153, 18154, 18155, 18156; also called GTP-GTP guanylyltransferase; Gp4G synthetase; diguanosine tetraphosphate synthetase; guanosine triphosphate-guanose triphosphate guanylyltransferase; obsolete duplicate of rxn00009, rxn33150
NTP + Gentamicin <=> PPi + 6 H+ + 2''-Nucleotidylgentamicin
  NTP:gentamicin 2''-nucleotidyltransferase, rxn01756; EC 2.7.7.46; KEGG R02432
ATP + H+ + Gentamicin A => PPi + 2''-Adenylylgentamicin A
  ATP:gentamicin-A 2''-adenylyltransferase, rxn15917; EC 2.7.7.46; KEGG R09047
Gentamycins + Nucleoside-Triphosphates <=> PPi + H+ + 2-NUCLEOTIDYLGENTAMICIN
  gentamycin 2''-nucleotidyltransferase, rxn17710; EC 2.7.7.46; MetaCyc 2.7.7.46-RXN; also called NTP:gentamicin 2''-nucleotidyltransferase; aminoglycoside adenylyltransferase; gentamicin 2''-adenylyltransferase; gentamicin 2''-nucleotidyltransferase
ATP + Streptomycin => PPi + 3''-Adenylylstreptomycin
  ATP:streptomycin 3''-adenylyltransferase, rxn01594; EC 2.7.7.47; KEGG R02226; MetaCyc STREPTOMYCIN-3-ADENYLYLTRANSFERASE-RXN; Rhea 20245, 20246, 20247, 20248; also called AAD (3''); aminoglycoside 3''-adenylyltransferase; streptomycin 3''-adenylyltransferase; streptomycin adenylate synthetase
PPi => GTP
  GTP:RNA guanylyltransferase (DNA-directed), rxn05846; EC 2.7.7.48, 2.7.7.6; KEGG R00441; also called GTP:RNA guanylyltransferase (RNA-directed); Guanosine 5'-triphosphate:RNA nucleotidyltransferase (DNA-directed); not balanced as written (MI:C:-10/H:-11/N:-5/O:-7/P:-1|CI:1)
PPi => CTP
  CTP:RNA cytidylyltransferase (DNA-directed), rxn05847; EC 2.7.7.48, 2.7.7.6; KEGG R00442, R07283; also called CTP:RNA cytidylyltransferase (RNA-directed); Uridine triphosphate:RNA nucleotidyltransferase (DNA-directed); not balanced as written (MI:C:-9/H:-11/N:-3/O:-7/P:-1|CI:1)
PPi => UTP
  UTP:RNA uridylyltransferase, rxn05848; EC 2.7.7.48, 2.7.7.52, 2.7.7.6; KEGG R00443; MetaCyc RNA-URIDYLYLTRANSFERASE-RXN; also called RNA uridylyltransferase; TUT; terminal uridylyltransferase; not balanced as written (MI:C:-9/H:-10/N:-2/O:-8/P:-1|CI:1)
NTP <=> PPi
  nucleoside-triphosphate:RNA nucleotidyltransferase (DNA-directed), rxn05849; EC 2.7.7.48, 2.7.7.6; KEGG R00444; also called Nucleoside-triphosphate:RNA nucleotidyltransferase (RNA-directed); nucleoside-triphosphate:RNA nucleotidyltransferase (RNA-directed); not balanced as written (MI:C:-5/H:-8/O:-6/P:-1/R:-1)
Nucleoside-Triphosphates <=> PPi
  RDRP, rxn19633; EC 2.7.7.48, 2.7.7.6; also called 3D polymerase; DNA-directed RNA polymerase; PB1 proteins; PB2 proteins; not balanced as written (MI:C:-5/H:-7/O:-5/P:-1/R:-2)
Nucleoside-Triphosphates <=> PPi
  RNA polymerase III, rxn27834; EC 2.7.7.48, 2.7.7.6; also called 3D polymerase; DNA-directed RNA polymerase; PB1 proteins; PB2 proteins; not balanced as written (MI:C:-5/H:-7/O:-5/P:-1/R:-2); obsolete duplicate of rxn19633, rxn27835, rxn38089
Nucleoside-Triphosphates <=> PPi
  DNA-DIRECTED-RNA-POLYMERASE-RXN.n, rxn27835; EC 2.7.7.48, 2.7.7.6; also called 3D polymerase; DNA-directed RNA polymerase; PB1 proteins; PB2 proteins; not balanced as written (MI:C:-5/H:-7/O:-5/P:-1/R:-2); obsolete duplicate of rxn19633, rxn27834, rxn38089
Nucleoside-Triphosphates <=> PPi
  DNA-DIRECTED-RNA-POLYMERASE-RXN.e, rxn38089; EC 2.7.7.48, 2.7.7.6; also called 3D polymerase; DNA-directed RNA polymerase; PB1 proteins; PB2 proteins; not balanced as written (MI:C:-5/H:-7/O:-5/P:-1/R:-2); obsolete duplicate of rxn19633, rxn27834, rxn27835
GTP + (5')ppPur-mRNA <=> PPi + G(5')pppR-RNA
  GTP:mRNA guanylyltransferase, rxn06499; EC 2.7.7.50; KEGG R03828
GTP + CPD-8630 <=> PPi + H+ + CPD-8631
  mRNA capping enzyme, rxn20213; EC 2.7.7.50; MetaCyc MRNA-GUANYLYLTRANSFERASE-RXN; also called GTP:mRNA guanylyltransferase; Protein 2; Protein lambda2; mRNA guanylyltransferase; not balanced as written (MI:C:10/H:16/O:10/P:1/R:1)
GTP + CPD-8630 <=> PPi + H+ + CPD-8631
  Protein 2, rxn38172; EC 2.7.7.50; MetaCyc MRNA-GUANYLYLTRANSFERASE-RXN; also called GTP:mRNA guanylyltransferase; Protein lambda2; mRNA capping enzyme; mRNA guanylyltransferase; not balanced as written (MI:C:10/H:16/O:10/P:1/R:1); obsolete duplicate of rxn20213
GTP + CPD-8630 <=> PPi + H+ + G5-pppR-mRNAs
  unnamed reaction, rxn40492; EC 2.7.7.50; MetaCyc MRNA-GUANYLYLTRANSFERASE-RXN; not balanced as written (MI:H:1/O:1|CI:1)
NH3 + APS => Sulfate + 2 H+ + Adenosine 5'-phosphoramidate
  Adenylyl-sulfate:ammonia adenylyltransferase, rxn01185; EC 2.7.7.51; KEGG R01619; MetaCyc 2.7.7.51-RXN; Rhea 19197, 19198, 19199, 19200; also called APSAT; Adenylylsulfate:ammonia adenylyltransferase; adenylylsulfate-ammonia adenylyltransferase; adenylylsulfate:ammonia adenylyltransferase
ATP + ADP + H+ <=> Phosphate + AppppA
  ADP:ATP adenylyltransferase, rxn00096; EC 2.7.7.53; dG'0 1.6 +/- 1.8 kcal/mol (dGPredictor); KEGG R00126; MetaCyc ATP-ADENYLYLTRANSFERASE-RXN; BiGG APA2, ATPATF1; Rhea 16577, 16578, 16579, 16580; also called ATP adenylyltransferase; adenine triphosphate adenylyltransferase; bis(5'-nucleosyl)-tetraphosphate phosphorylase (NDP-forming); diadenosine 5',5'''-P1,P4-tetraphosphate alphabeta-phosphorylase (ADP-forming)
ATP + APS => Sulfate + AppppA
  APS:ATP adenylyltransferase, rxn01184; EC 2.7.7.53; dG'0 -13.6 +/- 1.9 kcal/mol (dGPredictor); KEGG R01618
ATP + ADP + H+ <=> Phosphate + AppppA
  ADP:ATP adenylyltransferase, rxn35428; EC 2.7.7.53; dG'0 1.6 +/- 1.8 kcal/mol (dGPredictor); KEGG R00126; MetaCyc ATP-ADENYLYLTRANSFERASE-RXN; BiGG APA2, ATPATF1; Rhea 16577, 16578, 16579, 16580; also called ATP adenylyltransferase; adenine triphosphate adenylyltransferase; bis(5'-nucleosyl)-tetraphosphate phosphorylase (NDP-forming); diadenosine 5',5'''-P1,P4-tetraphosphate alphabeta-phosphorylase (ADP-forming); obsolete duplicate of rxn00096
ATP + APS => Sulfate + AppppA
  APS:ATP adenylyltransferase, rxn35431; EC 2.7.7.53; dG'0 -13.6 +/- 1.9 kcal/mol (dGPredictor); KEGG R01618; obsolete duplicate of rxn01184
ATP + L-Phenylalanine => PPi + H+ + N-Adenylyl-L-phenylalanine
  ATP:L-phenylalanine adenylyltransferase, rxn00486; EC 2.7.7.54; KEGG R00687; MetaCyc PHENYLALANINE-ADENYLYLTRANSFERASE-RXN; also called L-phenylalanine adenylyltransferase; phenylalanine adenylyltransferase
PPi + N-Adenylylanthranilate => ATP + Anthranilate
  ATP:anthranilate N-adenylyltransferase, rxn00721; EC 2.7.7.55; KEGG R00979; MetaCyc ANTHRANILATE-ADENYLYLTRANSFERASE-RXN; also called anthranilate adenylyltransferase; anthranilic acid adenylyltransferase
Phosphate + CPD0-2352 <=> CPD0-2354 + Ribonucleoside-Diphosphates
  RXN0-6481.c, rxn26404; EC 2.7.7.56; MetaCyc RXN0-6481; not balanced as written (CPDFORMERROR)
Phosphate + CPD0-2353 <=> Ribonucleoside-Diphosphates + tRNAs
  RXN0-6482.c, rxn26405; EC 2.7.7.56; MetaCyc RXN0-6482; not balanced as written (CPDFORMERROR)
CTP + H+ + N-Methylethanolamine phosphate <=> PPi + CDP-N-methylethanolamine
  CTP:N-methylethanolamine-phosphate cytidylyltransferase, rxn02421; EC 2.7.7.57; dG'0 -3.0 +/- 0.5 kcal/mol (eQuilibrator); KEGG R03375; MetaCyc 2.7.7.57-RXN; Rhea 10576, 10577, 10578, 10579; also called CTP:P-MEA cytidylyltransferase; N-methylphosphoethanolamine cytidylyltransferase; monomethylethanolamine phosphate cytidylyltransferase
CTP + H+ + N-Methylethanolamine phosphate <=> PPi + CDP-N-methylethanolamine
  N-methylphosphoethanolamine cytidylyltransferase, rxn33595; EC 2.7.7.57; dG'0 -3.0 +/- 0.5 kcal/mol (eQuilibrator); KEGG R03375; MetaCyc 2.7.7.57-RXN; Rhea 10576, 10577, 10578, 10579; also called CTP:N-methylethanolamine-phosphate cytidylyltransferase; CTP:P-MEA cytidylyltransferase; monomethylethanolamine phosphate cytidylyltransferase; obsolete duplicate of rxn02421
ATP + H+ + 2,3-Dihydroxybenzoate <=> PPi + (2,3-Dihydroxybenzoyl)adenylate
  ATP:2,3-dihydroxybenzoate adenylyltransferase, rxn01093; EC 2.7.7.58; KEGG R01504; MetaCyc DHBAMPLIG-RXN; BiGG DHBS, DHBSr; Rhea 20229, 20230, 20231, 20232; also called (2,3-dihydroxybenzoyl)adenylate synthase; 2,3-dihydroxybenzoate adenylate synthase; 2,3-dihydroxybenzoate-AMP ligase
ATP + H+ + 2,3-Dihydroxybenzoate <=> PPi + (2,3-Dihydroxybenzoyl)adenylate
  ATP:2,3-dihydroxybenzoate adenylyltransferase, rxn19466; EC 2.7.7.58; KEGG R01504; MetaCyc DHBAMPLIG-RXN; BiGG DHBS, DHBSr; Rhea 20229, 20230, 20231, 20232; also called (2,3-dihydroxybenzoyl)adenylate synthase; 2,3-dihydroxybenzoate adenylate synthase; 2,3-dihydroxybenzoate-AMP ligase; obsolete duplicate of rxn01093
UTP + [Protein-PII] <=> PPi + Uridylyl-[protein-PII]
  UTP:[protein-PII] uridylyltransferase, rxn06776; EC 2.7.7.59; KEGG R04733
UTP + Gln-B <=> PPi + URIDYLYL-PROTEIN-PII
  uridyl removing enzyme, rxn27431; EC 2.7.7.59; MetaCyc URITRANS-RXN; also called PII uridylyl-transferase; UTP:[protein-PII] uridylyltransferase; [protein-PII] uridylyltransferase; not balanced as written (CPDFORMERROR)
UTP + PROTEIN-PII2 <=> PPi + URIDYLYL-PII2
  RXN0-801.c, rxn28794; EC 2.7.7.59; not balanced as written (CPDFORMERROR)
CTP + H+ + 2-C-methyl-D-erythritol4-phosphate <=> PPi + 4--cytidine5-diphospho-2-C-methyl-D-erythritol
  CTP: 2-C-Methyl-D-erythritol 4-phosphate cytidylyltransferase, rxn03907; EC 2.7.7.60; dG'0 -3.0 +/- 0.5 kcal/mol (eQuilibrator); KEGG R05633; MetaCyc 2.7.7.60-RXN; BiGG MEPCT; Rhea 13429, 13430, 13431, 13432; also called 2-C-methyl-D-erythritol 4-phosphate cytidylyltransferase; 2-C-methyl-D-erythritol4-phosphatecytidylyltransferase; 4-diphosphocytidyl-2-methylerithritol synthase (sugar nucleotide phosphorylase family); 4-diphosphocytidyl-2C-methyl-D-erythritol synthase
CTP + H+ + 2-C-methyl-D-erythritol4-phosphate <=> PPi + 4--cytidine5-diphospho-2-C-methyl-D-erythritol
  2-C-methyl-D-erythritol 4-phosphate cytidylyltransferase, rxn27529; EC 2.7.7.60; dG'0 -3.0 +/- 0.5 kcal/mol (eQuilibrator); KEGG R05633; MetaCyc 2.7.7.60-RXN; BiGG MEPCT; Rhea 13429, 13430, 13431, 13432; also called 2-C-methyl-D-erythritol4-phosphatecytidylyltransferase; 4-diphosphocytidyl-2-methylerithritol synthase (sugar nucleotide phosphorylase family); 4-diphosphocytidyl-2C-methyl-D-erythritol synthase; CTP: 2-C-Methyl-D-erythritol 4-phosphate cytidylyltransferase; obsolete duplicate of rxn03907
PPi + 4--cytidine5-diphospho-2-C-methyl-D-erythritol => ADP + CTP + 2-C-methyl-D-erythritol4-phosphate
  CTP: 2-C-Methyl-D-erythritol 4-phosphate cytidylyltransferase, rxn31708; EC 2.7.7.60; dG'0 -342.1 +/- 1.9 kcal/mol (dGPredictor); not balanced as written (MI:C:-10/H:-11/N:-5/O:-10/P:-2|CI:4)
CTP + 2-C-Metnyl-D-erythritol-4-phosphate <=> PPi + 4-(Cytidine 5-diphosphate)-2-C-methyl-D-Erythritol
  4-Diphosphocytidyl-2C-methyl-D-erithritol Synthase, rxn34018; EC 2.7.7.60; not balanced as written (CPDFORMERROR)
2'-(5''-triphosphoribosyl)-3'-dephospho-CoA + APO-CITRATE-LYASE <=> PPi + HOLO-CITRATE-LYASE
  holo-ACP synthase (ambiguous), rxn17711; EC 2.7.7.61; MetaCyc 2.7.7.61-RXN; also called 2'-(5''-phosphoribosyl)-3'-dephospho-CoA transferase; 2'-(5''-triphosphoribosyl)-3'-dephospho-CoA:apo-citrate lyase; 2'-(5''-triphosphoribosyl)-3'-dephospho-CoA:apo-citrate lyase 2'-(5''-triphosphoribosyl)-3'-dephospho-CoA transferase; 2'-(5''-triphosphoribosyl)-3'-dephospho-CoA:apo-citrate lyase adenylyltransferase
GTP + H+ + Adenosyl cobinamide phosphate <=> PPi + Adenosylcobinamide-GDP
  R05222, rxn03537; EC 2.7.7.62; KEGG R05222; MetaCyc COBINPGUANYLYLTRANS-RXN; BiGG ACBIPGT; Rhea 22712, 22713, 22714, 22715; also called Adenosyl cobinamide phosphate guanyltransferase; AdoCbi kinase/AdoCbi-phosphate guanylyltransferase; CobU; GTP:adenosylcobinamide-phosphate guanylyltransferase
ATP + H+ + Lipoate <=> PPi + Lipoyl-AMP
  ATP:lipoate adenylyltransferase, rxn07584; EC 2.7.7.63; KEGG R07770
Lipoyl-AMP + Apoprotein <=> AMP + 2 H+ + Protein N6-(lipoyl)lysine
  R07771, rxn07585; EC 2.7.7.63; KEGG R07771
ATP + H+ + (R)-Lipoic acid <=> PPi + Lipoyl-AMP
  ATP:lipoate adenylyltransferase, rxn15699; EC 2.7.7.63; KEGG R07770; MetaCyc RXN-8654; Rhea 12913, 12914, 12915, 12916; also called lipoate adenylyl transferase
Lipoyl-AMP + Apo-GcvH <=> AMP + PROTEIN-LIPOYLLYSINE
  lipoate-protein ligase, rxn23337; EC 2.7.7.63; MetaCyc RXN-13039; not balanced as written (CPDFORMERROR)
Lipoyl-AMP + Lipoyl-Protein <=> AMP + Lipoyl-Protein-N6-lipoyllysine
  lipoate protein ligase, rxn25056; EC 2.7.7.63; MetaCyc RXN-8655; also called ATP:lipoate adenylyltransferase; LPL; LPL-B; LplA; not balanced as written (CPDFORMERROR)
ATP + H+ + (R)-Lipoic acid + Apo-GcvH <=> PPi + AMP + PROTEIN-LIPOYLLYSINE
  lipoate--GcvH protein ligase, rxn25981; EC 2.7.7.63; MetaCyc RXN0-1141; not balanced as written (CPDFORMERROR)
UTP + H+ + beta-L-Arabinose 1-phosphate <=> PPi + UDP-L-arabinose
  UTP:beta-L-arabinose-1-phosphate uridylyltransferase, rxn06306; EC 2.7.7.64; dG'0 0.6 +/- 1.5 kcal/mol (dGPredictor); KEGG R03077; MetaCyc RXN-7401
UTP + beta-L-Aldose 1-phosphate <=> PPi + UDP-sugar
  UTP:monosaccharide-1-phosphate uridylyltransferase, rxn14361; EC 2.7.7.64; KEGG R08845; not balanced as written (CPDFORMERROR)
UTP + Sugar-1-Phosphate <=> PPi + UDP-sugar
  UTP-monosaccharide-1-phosphate uridylyltransferase, rxn17712; EC 2.7.7.64; MetaCyc 2.7.7.64-RXN; also called PsUSP; UDP-sugar pyrophosphorylase
UTP + H+ + N-Acetyl-D-galactosamine 1-phosphate <=> PPi + UDP-N-acetyl-D-galactosamine
  UTP-monosaccharide-1-phosphate uridylyltransferase, rxn17713; EC 2.7.7.64, 2.7.7.83; dG'0 0.4 +/- 0.0 kcal/mol (openTECR); KEGG R10183; MetaCyc 2.7.7.64-RXN; also called PsUSP; UDP-sugar pyrophosphorylase; UTP:N-acetyl-alpha-D-galactosamine-1-phosphate uridylyltransferase
UTP + H+ + L-Fuculose1-phosphate <=> PPi + UDP-fucose
  UTP-monosaccharide-1-phosphate uridylyltransferase, rxn35667; EC 2.7.7.64; MetaCyc 2.7.7.64-RXN; also called PsUSP; UDP-sugar pyrophosphorylase
UTP + H+ + L-Xylulose 1-phosphate <=> PPi + UDP-D-xylulose
  UTP-monosaccharide-1-phosphate uridylyltransferase, rxn35668; EC 2.7.7.64; dG'0 -2.4 +/- 0.5 kcal/mol (eQuilibrator); MetaCyc 2.7.7.64-RXN; also called PsUSP; UDP-sugar pyrophosphorylase
UTP + H+ + alpha-L-galactose-1-phosphate <=> PPi + UDP-galactose
  UTP-monosaccharide-1-phosphate uridylyltransferase, rxn35669; EC 2.7.7.64; dG'0 0.7 +/- 0.4 kcal/mol (openTECR); MetaCyc 2.7.7.64-RXN; also called PsUSP; UDP-sugar pyrophosphorylase
UTP + H+ + N-Acetyl-D-glucosamine1-phosphate <=> PPi + UDP-N-acetyl-D-mannosamine
  UTP-monosaccharide-1-phosphate uridylyltransferase, rxn35670; EC 2.7.7.64; dG'0 0.4 +/- 0.0 kcal/mol (openTECR); MetaCyc 2.7.7.64-RXN; also called PsUSP; UDP-sugar pyrophosphorylase
2 GTP <=> 2 PPi + cdiGMP
  GTP:GTP guanylyltransferase, rxn07846; EC 2.7.7.65; KEGG R08057; MetaCyc RXN0-5359; Rhea 24898, 24899, 24900, 24901; also called DGC; PleD; diguanylate cyclase
2 GTP <=> 2 PPi + cdiGMP
  PleD, rxn26310; EC 2.7.7.65; KEGG R08057; MetaCyc RXN0-5359; Rhea 24898, 24899, 24900, 24901; also called DGC; GTP:GTP guanylyltransferase; diguanylate cyclase; obsolete duplicate of rxn07846
2'-(5''-triphosphoribosyl)-3'-dephospho-CoA + apo-malonate-decarboxylases <=> PPi + Holo-malonate-decarboxylases
  malonate decarboxylase holo-[acyl-carrier protein] synthase, rxn25372; EC 2.7.7.66; MetaCyc RXN-9101; also called 2'-(5''-triphosphoribosyl)-3'-dephospho-CoA:apo ACP 2'-(5''-triphosphoribosyl)-3'-dephospho-CoA transferase; 2'-(5''-triphosphoribosyl)-3'-dephospho-CoA:apo-malonate-decarboxylase adenylyltransferase; 2'-(5-triphosphoribosyl)-3'-dephospho-CoA:apo-malonate-decarboxylase 2'-(5-phosphoribosyl)-3'-dephospho-CoA-transferase; MdcG
CTP + H+ + 2,3-Bis-O-(geranylgeranyl)glycerol 1-phosphate <=> PPi + CDP-2,3-bis-O-(geranylgeranyl)-sn-glycerol
  CTP:2,3-bis-O-(geranylgeranyl)-sn-glycerol-1-phosphate cytidylyltransferase, rxn14345; EC 2.7.7.67; dG'0 -3.0 +/- 0.5 kcal/mol (eQuilibrator); KEGG R08966; MetaCyc RXN-9995; Rhea 25690, 25691, 25692, 25693; also called CDP-2,3-di-O-geranylgeranyl-sn-glycerol synthase; CDP-archaeol synthase; CTP:2,3-GG-GP ether cytidylyltransferase; CTP:2,3-bis-O-(geranylgeranyl)-sn-glycero-1-phosphate cytidylyltransferase
CTP + H+ + 2,3-Bis-O-(geranylgeranyl)glycerol 1-phosphate <=> PPi + CDP-2,3-bis-O-(geranylgeranyl)-sn-glycerol
  CDP-2,3-di-O-geranylgeranyl-sn-glycerol synthase, rxn25970; EC 2.7.7.67; dG'0 -3.0 +/- 0.5 kcal/mol (eQuilibrator); KEGG R08966; MetaCyc RXN-9995; Rhea 25690, 25691, 25692, 25693; also called CDP-archaeol synthase; CTP:2,3-GG-GP ether cytidylyltransferase; CTP:2,3-bis-O-(geranylgeranyl)-sn-glycero-1-phosphate cytidylyltransferase; CTP:2,3-bis-O-(geranylgeranyl)-sn-glycerol-1-phosphate cytidylyltransferase; obsolete duplicate of rxn14345
CTP + H+ + 2,3-Bis-(O-phytanyl)-sn-glycerol 1-phosphate <=> PPi + CDP-2,3-bis-O-(phytanyl)-sn-glycerol
  unnamed reaction, rxn44084; EC 2.7.7.67; dG'0 -3.0 +/- 0.5 kcal/mol (eQuilibrator); MetaCyc RXN-14400
GTP + H+ + (2S)-2-Phospholactate <=> PPi + lactyl-(2)-diphospho-(5')-guanosine
  GTP:2-phospho-L-lactate guanylyltransferase, rxn16234; EC 2.7.7.68; dG'0 -0.5 +/- 0.6 kcal/mol (eQuilibrator); KEGG R09397; Rhea 63424, 63425, 63426, 63427
GTP + H+ + (2S)-2-phospholactate <=> PPi + lactyl-(2)-diphospho-(5')-guanosine
  MJ0887, rxn24596; EC 2.7.7.68; dG'0 -0.5 +/- 0.6 kcal/mol (eQuilibrator); MetaCyc RXN-21088, RXN-8077; also called 2-phospho-L-lactate guanylyltransferase; CofC; GTP:2-phospho-L-lactate guanylyltransferase
Glucose-1-phosphate + GDP-L-galactose <=> GDP-glucose + alpha-L-galactose-1-phosphate
  RXN4FS-13.c, rxn26760; EC 2.7.7.69; MetaCyc RXN4FS-13
Phosphate + GDP-L-galactose <=> GDP + H+ + alpha-L-galactose-1-phosphate
  GDP-L-galactose phosphorylase, rxn27009; EC 2.7.7.69; dG'0 -3.5 +/- 1.5 kcal/mol (dGPredictor); MetaCyc RXNQT-4141; also called GDP:alpha-L-galactose 1-phosphate guanylyltransferase; VTC2; VTC5
ATP + H+ + D-Glycero-D-manno-heptose1-phosphate <=> PPi + ADP-D-glycero-D-manno-heptose
  ATP:D-glycero-beta-D-manno-heptose 1-phosphate adenylyltransferase, rxn03916; EC 2.7.7.70; KEGG R05644; MetaCyc RXN0-4342; BiGG GMHEPAT; Rhea 27465, 27466, 27467, 27468; also called D-beta-D-heptose 7-phosphate kinase/D-beta-D-heptose 1-phosphate adenylyltransferase; D-glycero-D-manno-hepose 1-phosphate adenyltransferase; D-glycero-D-manno-hepose1-phosphateadenyltransferase; D-glycero-D-manno-heptose-1beta-phosphate adenylyltransferase
ATP + H+ + D-Glycero-D-manno-heptose1-phosphate <=> PPi + ADP-D-glycero-D-manno-heptose
  D-glycero-D-manno-hepose 1-phosphate adenyltransferase, rxn13940; EC 2.7.7.70; KEGG R05644; MetaCyc RXN0-4342; BiGG GMHEPAT; Rhea 27465, 27466, 27467, 27468; also called ATP:D-glycero-beta-D-manno-heptose 1-phosphate adenylyltransferase; D-beta-D-heptose 7-phosphate kinase/D-beta-D-heptose 1-phosphate adenylyltransferase; D-glycero-D-manno-hepose1-phosphateadenyltransferase; D-glycero-D-manno-heptose-1beta-phosphate adenylyltransferase; obsolete duplicate of rxn03916
GTP + H+ + D-glycero-alpha-D-manno-Heptose 1-phosphate <=> PPi + GDP-D-glycero-alpha-D-manno-heptose
  GTP:D-glycero-alpha-D-manno-heptose 1-phosphate guanylyltransferase, rxn16614; EC 2.7.7.71; dG'0 0.6 +/- 1.5 kcal/mol (dGPredictor); KEGG R09772; MetaCyc RXN-11363; Rhea 27461, 27462, 27463, 27464; also called D-glycero-alpha-D-manno-heptose 1-phosphate guanylyltransferase; gmhD (gene name); hddC (gene name)
ATP + 2 CTP + tRNA precursor <=> 3 PPi + tRNA with a 3' CCA end
  CTP,CTP,ATP:tRNA cytidylyl,cytidylyl,adenylyltransferase, rxn16219; EC 2.7.7.72; KEGG R09382; not balanced as written (MI:C:-5/H:-7/O:-6/P:-1/R:-1|CI:1)
CTP + tRNA precursor <=> PPi + tRNA with a 3' cytidine
  CTP:tRNA cytidylyltransferase, rxn16220; EC 2.7.7.72; KEGG R09383; not balanced as written (MI:C:-5/H:-7/O:-6/P:-1/R:-1|CI:1)
CTP + tRNA with a 3' cytidine <=> PPi + tRNA with a 3' CC end
  CTP:tRNA cytidylyltransferase, rxn16221; EC 2.7.7.72; KEGG R09384
ATP + tRNA with a 3' CC end <=> PPi + tRNA with a 3' CCA end
  ATP:tRNA adenylyltransferase, rxn16223; EC 2.7.7.72; KEGG R09386
ATP + 2 CTP + tRNA-precursors <=> 3 PPi + tRNAs-with-CCA
  CCA  tRNA nucleotidyltransferase, rxn27388; EC 2.7.7.72; MetaCyc TRNA-CYTIDYLYLTRANSFERASE-RXN; also called -C-C-A pyrophosphorylase; ATP (CTP):tRNA nucleotidyltransferase; ATP(CTP)-tRNA nucleotidyltransferase; CCA tRNA nucleotidyltransferase; not balanced as written (MI:C:-10/H:-12/O:-15/P:-3/R:-3|CI:4)
ATP + C15810 <=> PPi + C15813
  ATP:[ThiS] adenylyltransferase, rxn07291; EC 2.7.7.73; KEGG R07459; not balanced as written (CPDFORMERROR)
C15814 <=> C15815
  R07462, rxn07294; EC 2.7.7.73; KEGG R07462; not balanced as written (CPDFORMERROR)
ATP + H+ + Thi-S <=> PPi + Adenylated-ThiS-Proteins
  ATP:[ThiS] adenylyltransferase, rxn25839; EC 2.7.7.73, 2.7.7.M15; MetaCyc RXN-14564, RXN-18455, RXN-9789; also called sulfur carrier protein ThiS adenylyltransferase; thiF (gene name)
CTP + H+ + Inositol 3-phosphate <=> PPi + CDP-1L-myo-inositol
  CTP:1L-myo-inositol 1-phosphate cytidylyltransferase, rxn16512; EC 2.7.7.74; dG'0 -3.0 +/- 0.5 kcal/mol (eQuilibrator); KEGG R09669; MetaCyc RXN-11877; Rhea 30647, 30648, 30649, 30650; also called 1L-myo-inositol 1-phosphate cytidylyltransferase; CTP:inositol-1-phosphate cytidylyltransferase (bifunctional CTP:inositol-1-phosphate cytidylyltransferase/CDP-inositol:inositol-1-phosphate transferase (IPCT/DIPPS)); IPCT (bifunctional CTP:inositol-1-phosphate cytidylyltransferase/CDP-inositol:inositol-1-phosphate transferase (IPCT/DIPPS)); L-myo-inositol-1-phosphate cytidylyltransferase
ATP + H+ + Molybdopterin <=> PPi + Adenylated molybdopterin
  ATP:molybdopterin adenylyltransferase, rxn16574; EC 2.7.7.75; dG'0 -2.1 +/- 1.8 kcal/mol (dGPredictor); KEGG R09726; MetaCyc RXN-8344; Rhea 31331, 31332, 31333, 31334; also called Cnx1 (ambiguous); MogA; molybdopterin adenylyltransferase
CTP + H+ + Molybdoenzyme molybdenum cofactor <=> PPi + Mast cell degranulating peptide
  molybdenum cofactor cytidylyltransferase, rxn26361; EC 2.7.7.76; MetaCyc RXN0-6254; Rhea 31335, 31336, 31337, 31338; also called CTP:molybdenum cofactor cytidylyltransferase; CTP:molybdopterin cytidylyltransferase; Mo-MPT cytidyltransferase; MoCo cytidylyltransferase
GTP + H+ + Molybdoenzyme molybdenum cofactor <=> PPi + MGD
  MobA, rxn26021; EC 2.7.7.77; MetaCyc RXN0-262; Rhea 34243, 34244, 34245, 34246; also called GTP:molybdenum cofactor guanylyltransferase; MoCo guanylyltransferase; molybdenum cofactor guanylyltransferase
2 GTP + 2 H+ + bis(molybdenum cofactor) <=> 2 PPi + Mo(Dtpp-mGDP)2
  unnamed reaction, rxn44539; EC 2.7.7.77; MetaCyc RXN-16456
Phosphate + GDP-glucose <=> GDP + H+ + Glucose-1-phosphate
  GDP:alpha-D-glucose 1-phosphate guanylyltransferase, rxn16598; EC 2.7.7.78; dG'0 -3.5 +/- 1.5 kcal/mol (dGPredictor); KEGG R09752; MetaCyc RXN-10786, RXN-12486; Rhea 30387, 30388, 30389, 30390; also called GDP-D-glucose phosphorylase
Phosphate + GDP-glucose <=> GDP + H+ + Glucose-1-phosphate
  RXN-10786, rxn32819; EC 2.7.7.78; dG'0 -3.5 +/- 1.5 kcal/mol (dGPredictor); KEGG R09752; MetaCyc RXN-10786, RXN-12486; Rhea 30387, 30388, 30389, 30390; also called GDP-D-glucose phosphorylase; GDP:alpha-D-glucose 1-phosphate guanylyltransferase; obsolete duplicate of rxn16598, rxn32824, rxn32825
Phosphate + GDP-glucose <=> GDP + H+ + Glucose-1-phosphate
  RXN-10786, rxn32824; EC 2.7.7.78; dG'0 -3.5 +/- 1.5 kcal/mol (dGPredictor); KEGG R09752; MetaCyc RXN-10786, RXN-12486; Rhea 30387, 30388, 30389, 30390; also called GDP-D-glucose phosphorylase; GDP:alpha-D-glucose 1-phosphate guanylyltransferase; obsolete duplicate of rxn16598, rxn32819, rxn32825
Phosphate + GDP-glucose <=> GDP + H+ + Glucose-1-phosphate
  RXN-10786, rxn32825; EC 2.7.7.78; dG'0 -3.5 +/- 1.5 kcal/mol (dGPredictor); KEGG R09752; MetaCyc RXN-10786, RXN-12486; Rhea 30387, 30388, 30389, 30390; also called GDP-D-glucose phosphorylase; GDP:alpha-D-glucose 1-phosphate guanylyltransferase; obsolete duplicate of rxn16598, rxn32819, rxn32824
ATP + GTP + H+ + p-his-tRNAS <=> PPi + AMP + pppGp-his-tRNAs
  p-tRNAHis:GTP guanylyltransferase (ATP-hydrolysing), rxn22954; EC 2.7.7.79; MetaCyc RXN-12502; also called Thg1 (ambiguous); Thg1p (ambiguous); histidine tRNA guanylyltransferase; tRNAHis guanylyltransferase
ATP + 2 H+ + p-his-tRNAS <=> PPi + App-his-tRNAs
  p-tRNAHis:GTP guanylyltransferase (ATP-hydrolysing), rxn22955; EC 2.7.7.79; MetaCyc RXN-12503, RXN-17916; also called Thg1 (ambiguous); Thg1p (ambiguous); histidine tRNA guanylyltransferase; tRNAHis guanylyltransferase
GTP + App-his-tRNAs <=> AMP + H+ + pppGp-his-tRNAs
  p-tRNAHis:GTP guanylyltransferase (ATP-hydrolysing), rxn22956; EC 2.7.7.79; MetaCyc RXN-12504; also called Thg1 (ambiguous); Thg1p (ambiguous); histidine tRNA guanylyltransferase; tRNAHis guanylyltransferase
ATP + MPT-Synthases <=> PPi + Carboxyadenylated-MPT-synthases
  adenylyltransferase and sulfurtransferase MOCS3, rxn21729; EC 2.7.7.80; MetaCyc RXN-11361; also called ATP:molybdopterin-synthase adenylyltransferase; MoeB; molybdopterin-synthase adenylyltransferase; not balanced as written (CPDFORMERROR)
ATP + H+ + Thi-S <=> PPi + Carboxyadenylated-MPT-synthases
  unnamed reaction, rxn44628; EC 2.7.7.80; MetaCyc RXN-11361
CTP + Pseudaminic acid => PPi + CMP-pseudaminic acid
  CTP:pseudaminate cytidylyltransferase, rxn16684; EC 2.7.7.81; KEGG R09843; MetaCyc RXN-10003; Rhea 32083, 32084, 32085, 32086; also called pseudaminic acid cytidylyltransferase
CTP + 5,7-diacetamido-3,5,7,9-tetradeoxy-D-glycero-D-galacto-nonulopyranosonic acid => PPi + CMP-legionaminate
  CMP-legionaminate synthase, rxn22648; EC 2.7.7.82; KEGG R10182; MetaCyc RXN-12239; Rhea 34675, 34676, 34677, 34678; also called CTP:N,N'-diacetyllegionaminate cytidylyltransferase
UTP + H+ + N-Acetyl-D-galactosamine 1-phosphate <=> PPi + UDP-GalNAc
  unnamed reaction, rxn40781; EC 2.7.7.83; dG'0 0.4 +/- 0.0 kcal/mol (openTECR); MetaCyc RXN-13760; Rhea 34363, 34364, 34365, 34366
3 ATP => 2 PPi + adenosine triphosphate adenosine monophosphate adenosine monophosphate
  unnamed reaction, rxn45546; EC 2.7.7.84; MetaCyc RXN-13648; Rhea 34407, 34408, 34409, 34410
2 ATP <=> 2 PPi + Cyclic di-3',5'-adenylate
  ATP:ATP adenylyltransferase (cyclizing), rxn40170; EC 2.7.7.85; dG'0 4.1 +/- 1.8 kcal/mol (dGPredictor); KEGG R10342; MetaCyc RXN-14338; Rhea 35655, 35656, 35657, 35658
ATP + GTP <=> 2 PPi + Cyclic GMP-AMP
  ATP:GTP adenylyltransferase (cyclizing), rxn40256; EC 2.7.7.86; KEGG R10462; MetaCyc RXN-14337; Rhea 42064, 42065, 42066, 42067
ATP + L-Threonine + H2CO3 <=> H2O + PPi + L-Threonylcarbamoyladenylate
  ATP:L-threonyl,bicarbonate adenylyltransferase, rxn40257; EC 2.7.7.87; KEGG R10463; MetaCyc RXN-14569; Rhea 36407, 36408, 36409, 36410
GDP + mRNAs-with-5-triphosphate <=> PPi + G-5-ppp-mRNA
  unnamed reaction, rxn47185; EC 2.7.7.88; MetaCyc RXN-15515
Phosphate + Glutamine-synthetase-adenylyl-Tyr <=> ADP + GLYCOGENIN
  unnamed reaction, rxn48511; EC 2.7.7.89; MetaCyc GSDEADENYLATION-RXN
CTP + 8-amino-3,8-dideoxy-D-manno-2-octulosonate => PPi + CMP-8-amino-3,8-dideoxy-alpha-D-manno-octulosonate
  unnamed reaction, rxn44685; EC 2.7.7.90; MetaCyc RXN-16748; Rhea 49284, 49285, 49286, 49287
GTP + H+ + (1S,4R,5S,6R)-4,5,6-trihydroxy-3-(hydroxymethyl)cyclohex-2-en-1-yl phosphate <=> PPi + GDP-valienol
  unnamed reaction, rxn42978; EC 2.7.7.91; dG'0 -0.5 +/- 0.6 kcal/mol (eQuilibrator); MetaCyc RXN-17377; Rhea 26055, 26056, 26057, 26058
CTP + 2-keto-3-deoxy-D-glycero-D-galacto-nononate => PPi + CMP-2-keto-3-deoxy-D-glycero-D-galacto-nononate
  RXN-9993.c, rxn25968; EC 2.7.7.92; MetaCyc RXN-9993
CTP + 2-keto-3-deoxy-D-glycero-D-galacto-nononate => PPi + CMP-2-keto-3-deoxy-D-glycero-D-galacto-nononate
  RXN-9993.n, rxn25969; EC 2.7.7.92; MetaCyc RXN-9993; obsolete duplicate of rxn25968
CTP + H+ + Foscarnet <=> PPi + Phosphonoformyl-CMP
  CTP:phosphonoformate cytidylyltransferase, rxn14100; EC 2.7.7.93; KEGG R08867; MetaCyc RXN-10834; Rhea 49428, 49429, 49430, 49431
ATP + H+ + ribose-5-phosphate <=> PPi + ADPribose
  unnamed reaction, rxn46431; EC 2.7.7.96; dG'0 -2.1 +/- 1.8 kcal/mol (dGPredictor); MetaCyc RXN-17997; Rhea 50248, 50249, 50250, 50251
ATP + H+ + 3-Hydroxy-4-methylanthranilate <=> PPi + 3-hydroxy-4-methylanthranilyl-adenylate
  unnamed reaction, rxn40532; EC 2.7.7.97; MetaCyc RXN-17074; Rhea 24980, 24981, 24982, 24983
UDP + H+ + N-acetylmuramic acid-1-phosphate <=> Phosphate + UDP-MurNAc
  unnamed reaction, rxn45052; EC 2.7.7.99; dG'0 -0.1 +/- 0.5 kcal/mol (eQuilibrator); MetaCyc RXN-18661; Rhea 53716, 53717, 53718, 53719
ATP + H+ + N-Alkylglycine <=> PPi + SAMP-C-Terminal-adenylate
  unnamed reaction, rxn46225; EC 2.7.7.100; MetaCyc RXN-18689, RXN-23332